S-adenosylmethioninamine biosynthesis in Clostridium acetobutylicum (strain ATCC 824 / DSM 792 / JCM 1419 / IAM 19013 / LMG 5710 / NBRC 13948 / NRRL B-527 / VKM B-1787 / 2291 / W)

Class: Amine and polyamine biosynthesis

Sub-pathway: S-adenosylmethioninamine from S-adenosyl-L-methionine
Step 1 of 1: S-adenosylmethionine decarboxylase proenzyme, gene speD (CA_C2601), UniProt Q97FX4, EC 4.1.1.50
  S-adenosyl-L-methionine + H(+) = S-adenosyl 3-(methylsulfanyl)propylamine + CO2 [RHEA:15981]
  Cofactors: pyruvate
  Evidence for the pathway: by sequence model
